Escherichia coli K-12 MG1655: enzymatic reactions outside pathways, EC 1.1

Source: EcoCyc

Reactions:
- formate + a ribonucleoside triphosphate + H+ => a deoxyribonucleoside triphosphate + CO2 + H2O (EC 1.1.98.6; RIBONUCLEOSIDE-TRIP-REDUCT-RXN)
   enzyme: ribonucleoside-triphosphate reductase, encoded by nrdD (b4238); cofactors: Zn2+, K+, Mg2+; activated by ATP (allosteric), dTTP (allosteric), dGTP (allosteric); inhibited by 2'-chloro-dCTP, Mg2+, 2-fluoro-dCTP, EDTA, Fe2+, dATP, S-adenosyl-L-homocysteine, 2'-azido-dCTP, Co2+, L-dithiothreitol, K+, dTTP, dGTP; evidence: experimental, PMID 7929317, 24827372, 7929323, 7568012. Note: The reductase has the ability to reduce the four common ribonucleoside triphosphates. Each substrate requires the presence of a specific effector for its reduction [PMID 7929317].
- D-glycerate + NAD+ <=> (2R)-tartronate semialdehyde + NADH + H+ (EC 1.1.1.60; RXN0-5289)
   enzyme: tartronate semialdehyde reductase, encoded by glxR (b0509); Km NAD+ 28 µM, D-glycerate 278 µM; evidence: experimental, PMID 10978349. Note: The optimal pH for the NADH-dependent reduction of tartronate semialdehyde is 6-6.5, while the optimal pH for the NAD-dependent oxidation of D-glycerate is 9.5 [PMID 10978349].
- H+ + methylglyoxal + NADH => acetol + NAD+ (EC 1.1.1; RXN0-5213)
   enzyme: methylglyoxal reductase, encoded by ydjG (b1771); Km methylglyoxal 3310 µM, methylglyoxal 1810 µM, NADH 52 µM; kcat NADH 5.6 /s, methylglyoxal 15.7 /s; evidence: experimental, PMID 16813561, 22074179. Note: The wild-type enzyme has no measurable activity with NADPH as the cosubstrate [PMID 16813561]. The product of the reaction has not been characterized, but is thought to be acetol based on precedent from other enzymes in the AKR superfamily (D. Wilson, pers. comm.).
- (R)-pantolactone + NADP+ <=> 2-dehydropantolactone + NADPH + H+ (EC 1.1.1.358, 1.1.1.168, 1.1.1.214; 1.1.1.168-RXN)
   enzyme: 2-dehydropantoyl-lactone reductase, gene not recorded (protein DEHYDROPANTLACRED-MONOMER)
- 1,3,4-butanetriol + NADP+ <=> D-3,4-dihydroxybutanal + NADPH + H+ (EC 1.1.1.2; RXN0-7154)
   enzyme: D-3,4-dihydroxybutanal reductase, encoded by yqhD (b3011); evidence: experimental, PMID 26048478. Note: YqhD appears to be responsible for catalyzing this final step in an engineered 1,2,4-butanetriol production pathway [PMID 26048478].
- 11-deoxycorticosterone + NADH + H+ => 4-pregnen-20,21-diol-3-one + NAD+ (EC 1.1.1; RXN-15607)
   enzyme: 11-deoxycorticosterone reductase, encoded by kduD (b2842); Km 11-desoxycortisol 190 µM, NADH 37 µM, 11-deoxycorticosterone 230 µM; kcat 11-desoxycortisol 0.276667 /s, NADH 0.0283333 /s, 11-deoxycorticosterone 0.0516667 /s; evidence: experimental, PMID 24509771
- a primary alcohol + NAD+ <=> an aldehyde + NADH + H+ (EC 1.1.1.1; ALCOHOL-DEHYDROG-GENERIC-RXN)
   enzyme: alcohol dehydrogenase, encoded by adhE (b1241); cofactors: Fe2+; evidence: experimental, PMID 6752127, 10612730, 10922373. Note: The fermentative alcohol dehydrogenase (ADH) activity utilized ethanol, n-propanol and n-butanol, but showed poor activity with pentanol and was ineffective with methanol or branched alcohols (as stated in a review by [PMID 2698228]).
   enzyme: alcohol dehydrogenase, encoded by adhP (b1478); Km 1-octanol 1200 µM; evidence: experimental, PMID 10406936, 22731523, 24269531
- 4-nitrobenzaldehyde + NADPH + H+ => 4-nitrobenzyl alcohol + NADP+ (EC 1.1.1.91; RXN0-5141)
   enzyme: 4-nitrobenzaldehyde reductase, encoded by dkgB (b0207); Km 4-nitrobenzaldehyde 1780 µM, NADPH 100 µM; kcat 4-nitrobenzyl alcohol 74.9 /s; evidence: experimental, PMID 16813561. Note: The enzyme is specific for the NADPH cosubstrate [PMID 16813561].
- L-quinate + NAD(P)+ => 3-dehydroquinate + NAD(P)H + H+ (EC 1.1.1.282; QUINATE-5-DEHYDROGENASE-RXN)
   enzyme: quinate dehydrogenase, encoded by ydiB (b1692); Km NAD+ 18.4 µM, NADP+ 500 µM, NAD+ 116 µM, L-quinate 9.1 µM; kcat NAD+ 0.05 /s; evidence: experimental, PMID 12637497, 15596430, 12624088. Note: Kinetic parameters have been measured by different authors. The enzyme has a 10-fold lower Km for quinate in the presence of NAD+ (41 µM) than in the presence of NADP+ (555 µM) [PMID 12637497].
- 3-(3,4-dihydroxyphenyl)pyruvate + NAD(P)H + H+ => (R)-3-(3,4-dihydroxyphenyl)lactate + NAD(P)+ (EC 1.1.1.237; RXN-7632)
   enzyme: hydroxyphenyllactate dehydrogenase, encoded by hcxB (b0801); evidence: experimental, PMID 27941785
- prenol + NADP+ <=> 3-methylbut-2-enal + NADPH + H+ (EC 1.1.1.2; RXN-23340)
   enzyme: 3-methylbut-2-enal reductase, encoded by yahK (b0325); evidence: experimental, PMID 31186357. Note: Crude extracts of cells overexpressing the enzyme had a measured specific activity of 0.30 ± 0.03 μmol/mg/min for the NADP+-dependent oxidation of 1 mM prenol [PMID 31186357].
- 1,3-propanediol + NADP+ <=> 3-hydroxypropionaldehyde + NADPH + H+ (EC 1.1.1; RXN0-6487)
   enzyme: 1,3-propanediol dehydrogenase, encoded by yqhD (b3011); evidence: experimental, PMID 19139229
- H+ + NADH + succinate semialdehyde => NAD+ + 4-hydroxybutanoate (EC 1.1.1.61; 4-HYDROXYBUTYRATE-DEHYDROGENASE-RXN)
   enzyme: succinate semialdehyde reductase, encoded by yihU (b3882); Km succinate semialdehyde 4300 µM; evidence: experimental, PMID 19372223
- shikimate + NAD(P)+ => 3-dehydroshikimate + NAD(P)H + H+ (EC 1.1.1.282; RXN-11174)
   enzyme: shikimate dehydrogenase, encoded by ydiB (b1692); Km NAD+ 12.2 µM, NADP+ 100 µM, NAD+ 87 µM, shikimate 2.9 µM; kcat NADP+ 0.116667 /s, NAD+ 0.05 /s; evidence: experimental, PMID 12637497, 15596430, 12624088. Note: Kinetic parameters have been measured by different authors. The enzyme has a lower Km for shikimate in the presence of NAD+ (20 µM) than in the presence of NADP+ (120 µM) [PMID 12637497].   The Kcat of YdiB is reported to be about 4000-fold lower [PMID 12637497] or only 7-fold lower [PMID 12624088] than that of AroE.
- H+ + L-glyceraldehyde 3-phosphate + NADPH => sn-glycerol 3-phosphate + NADP+ (EC 1.1.1; RXN0-5410)
   enzyme: L-glyceraldehyde 3-phosphate reductase, encoded by gpr (b3001); Km NADPH 30 µM, L-glyceraldehyde 3-phosphate 53 µM; evidence: experimental, PMID 18620424, 3294792
- (S)-3-hydroxy-(5Z)-dodecenoyl-CoA + NAD+ => 3-oxo-(5Z)-dodecenoyl-CoA + NADH + H+ (EC 1.1.1.35; RXN-17798)
   enzyme: 3-hydroxyacyl-CoA dehydrogenase, encoded by fadB (b3846); inhibited by iodoacetamide, tris-hydrochloride
   enzyme: 3-hydroxyacyl-CoA dehydrogenase, encoded by fadJ (b2341); evidence: computational, experimental, PMID 12535077
- (R)-lactaldehyde + NADPH + H+ => (R)-propane-1,2-diol + NADP+ (EC 1.1.1; RXN-15743)
   enzyme: (R)-lactaldehyde reductase, encoded by yahK (b0325); evidence: experimental, PMID 25007409
- NAD+ + cholate => H+ + NADH + 3α,12α-dihydroxy-7-oxo-5β-cholan-24-oate (EC 1.1.1.159; 7-ALPHA-HYDROXYSTEROID-DEH-RXN)
   enzyme: 7-α-hydroxysteroid dehydrogenase, encoded by hdhA (b1619); inhibited by nickel sulphate, N-bromosuccinimide, ferric chloride, diethylpyrocarbonate, ferrous chloride, Zn2+, Hg2+, cobalt chloride, Cu2+; Km cholate 1200 µM, NAD+ 279 µM, chenodeoxycholate 430 µM, taurochenodeoxycholate 190 µM, cholate 361 µM; kcat cholate 3798 /s, cholate 151 /s, chenodeoxycholate 491 /s, taurochenodeoxycholate 206 /s; evidence: experimental, PMID 2007545, 9722677
- ethyl-2-methylacetoacetate + NADPH + H+ => ethyl-(2R)-methyl-(3S)-hydroxybutanoate + NADP+ (EC 1.1.1; RXN0-1941)
   enzyme: β-keto ester reductase, encoded by dkgA (b3012); Km ethyl-2-methylacetoacetate 3100 µM; evidence: experimental, PMID 11934293, 16284956. Note: The enzyme was purified from E. coli BL21(DE3) [PMID 11934293]. The protein sequence of the K-12 MG1655 enzyme is identical.
- a uridine in tRNA + NADPH + H+ => a 5,6-dihydrouridine in tRNA + NADP+ (EC 1.1.1; RXN0-1281)
   enzyme: tRNA-dihydrouridine synthase, encoded by dusA (b4049), dusB (b3260); evidence: experimental, PMID 11983710
   enzyme: tRNA-dihydrouridine16 synthase, encoded by dusC (b2140); evidence: experimental, PMID 11983710, 25902496
- an aldose + an oxidized electron acceptor + H2O => an aldonate + a reduced electron acceptor + H+ (EC 1.1.5; RXN0-6371; location: periplasmic space (sensu Gram-negative Bacteria))
   enzyme: aldose sugar dehydrogenase, encoded by yliI (b0837); cofactors: Ca2+, pyrroloquinoline quinone; Km β-D-glucopyranose 400000 µM; evidence: experimental, PMID 16864586. Note: The enzyme has promiscuous activity towards mono-, di- and tri-saccharide aldose sugars; an activity profile is available in [PMID 16864586]. The KM towards maltose and maltotriose is 170 and 150 mM, respectively, and the optimal pH with maltose as the substrate is 8.0 [PMID 16864586].
- ethylene glycol + NAD+ <=> glycolaldehyde + NADH + H+ (EC 1.1.1.2; RXN-14023)
   enzyme: glycolaldehyde reductase, encoded by yqhD (b3011); Km glycolaldehyde 28280 µM; kcat glycolaldehyde 54.3 /s; evidence: experimental, PMID 26336892, 23233208, 20543070
- an oxidized electron acceptor + glycolate => a reduced electron acceptor + glyoxylate (EC 1.1.99.14; GLYCOLATEDEHYDRO-RXN)
   enzyme: glycolate dehydrogenase, encoded by glcF (b4467) + glcE (b4468) + glcD (b2979); inhibited by Hg2+, Zn2+, Cu2+, cyanide, p-chloromercuribenzoate, copper sulfate, potassium cyanide; Km (R)-lactate 700 µM, glycolate 40 µM; evidence: experimental, PMID 4557653, 8606183
- H+ + hydroxypyruvate + NADPH => D-glycerate + NADP+ (EC 1.1.1; RXN0-300)
   enzyme: hydroxypyruvate reductase, encoded by ghrB (b3553); Km hydroxypyruvate 700 µM; kcat hydroxypyruvate 72.5 /s; evidence: experimental, PMID 11237876
   enzyme: hydroxypyruvate reductase, encoded by ghrA (b1033); Km hydroxypyruvate 1000 µM; evidence: experimental, PMID 11237876. Note: Activity with NADH as the electron donor is 10% of that with NADPH [PMID 11237876].  It is not known whether the product of this reaction is D-glycerate or L-glycerate [PMID 11237876].
- (S)-3-hydroxy-(11Z)-octadecenoyl-CoA + NAD+ => 3-oxo-(11Z)-octadecenoyl-CoA + NADH + H+ (EC 1.1.1.35; RXN-17786)
   enzyme: 3-hydroxyacyl-CoA dehydrogenase, encoded by fadB (b3846); inhibited by iodoacetamide, tris-hydrochloride
   enzyme: 3-hydroxyacyl-CoA dehydrogenase, encoded by fadJ (b2341); evidence: computational, experimental, PMID 12535077
- isobutanal + NADPH + H+ => isobutanol + NADP+ (EC 1.1.1; RXN0-7119)
   enzyme: isobutyraldehyde reductase, encoded by yghA (b3003), dkgA (b3012), yahK (b0325), ybbO (b0493); evidence: experimental, PMID 25108218
- an electron-transfer-related quinone + choline [in] => an electron-transfer-related quinol + betaine aldehyde [in] (EC 1.1.99.1; RXN0-7230; location: inner membrane (sensu Gram-negative Bacteria))
   enzyme: choline dehydrogenase, encoded by betA (b0311); evidence: curator inference, PMID 3512525. Note: This reaction models a quinol-mediated dehydrogenation based on the enzyme's membrane association and FAD binding.
- NAD+ + L-tartrate <=> H+ + NADH + 2-hydroxy-3-oxosuccinate (EC 1.1.1.93; TARTRATE-DEHYDROGENASE-RXN)
   enzyme: L-tartrate dehydrogenase, encoded by dmlA (b1800); Km L-tartrate 567 µM, NAD+ 600 µM; kcat L-tartrate 0.26 /s; evidence: experimental, PMID 25160617
- diacetyl + NADH + H+ => (S)-acetoin + NAD+ (EC 1.1.1.304; RXN-11032)
   enzyme: diacetyl reductase, encoded by ucpA (b2426); evidence: experimental, PMID 27931827
- (S)-2-hydroxyglutarate + NAD+ <=> 2-oxoglutarate + NADH + H+ (EC 1.1.1.399; RXN-16701)
   enzyme: 2-oxoglutarate reductase ((S)-2-hydroxyglutarate-forming), encoded by serA (b2913); inhibited by 2-hydroxyglutarate (competitive), 2-oxoglutarate (competitive), glycine (allosteric), 3-phospho-D-glycerate (noncompetitive), L-serine (noncompetitive), 3-phospho-hydroxypyruvate (competitive), L-serine (allosteric); Km (S)-2-hydroxyglutarate 2900 µM; kcat (S)-2-hydroxyglutarate 0.25 /s; evidence: experimental, PMID 8550422, 9712860, 8798520, 10026144, 10852732, 12199695, 16363798. Note: Both D- and L-2-hydroxyglutarate are substrates/products of the enzyme. The Km for D-2-hydroxyglutarate is 370 µM, while the Km for L-2-hydroxyglutarate is 2.9 mM. Kinetics and inhibitors of this reaction have been studied in detail [PMID 8550422].
- H+ + aminoacetone + NADH => (R)-1-aminopropan-2-ol + NAD+ (EC 1.1.1.75; AMINOPROPDEHYDROG-RXN)
   enzyme: D-aminopropanol dehydrogenase, encoded by gldA (b3945); inhibited by Ni2+, Fe2+, Cu2+, Co2+, Zn2+, Mn2+, Hg2+, Rb+, K+, Na+, Li+; Km (R)-1-aminopropan-2-ol 14500 µM, NAD+ 1230 µM; evidence: experimental, PMID 359547, 4385233, 4577583, 6365902. Note: The reaction equilibrium heavily favors reduction of the aminoketone [PMID 4385233].
- (S)-lactaldehyde + NADPH + H+ => (S)-propane-1,2-diol + NADP+ (EC 1.1.1.55; RXN-15744)
   enzyme: (S)-lactaldehyde reductase, encoded by yahK (b0325); evidence: experimental, PMID 25007409
- NADP+ + an alcohol <=> an aldehyde + NADPH + H+ (EC 1.1.1.2; ALCOHOL-DEHYDROGENASE-NADPORNOP+-RXN)
   enzyme: NADP+-dependent aldehyde reductase, encoded by ybbO (b0493); Km octadecanal 0.7 µM, hexadecanal 0.94 µM, tetradecanal 0.91 µM, dodecanal 1.03 µM, decanal 1.29 µM, 1-octanal 1.5 µM, 1-hexanal 0.88 µM; kcat octadecanal 0.2065 /s, hexadecanal 0.418833 /s, tetradecanal 0.262167 /s, dodecanal 0.3205 /s, decanal 0.483333 /s, 1-octanal 0.543833 /s, 1-hexanal 0.0945 /s; evidence: experimental, PMID 25108218, 25726762, 27134112
   enzyme: aldehyde reductase, encoded by yqhD (b3011); cofactors: Zn2+; Km vanillin 270 µM, glyoxal 11530 µM, glycolaldehyde 28280 µM, 1-butanal 400 µM, 1-butanal 670 µM, furfural 9000 µM, acetaldehyde 28470 µM, NADPH 8 µM; kcat vanillin 0.103333 /s, glyoxal 10.3 /s, 1-butanal 33.05 /s, glycolaldehyde 54.3 /s; evidence: experimental, PMID 15327949, 19609521, 19429550, 23093176, 18211903, 23233208, 20543070, 31186336. Note: Km values were measured for various substrates and range between 6 mM for benzyl alcohol and 36 mM for 1-butanol. Km for NADP ranges between 17 µM with 1-octanol and 100 µM with benzyl alcohol as the substrate [PMID 15327949]. The Km for acetaldehyde and isobutyraldehyde is 27.6 mM and 1.8 mM, respectively [PMID 19609521]; the Km for furfural is 9 mM [PMID 19429550].
   enzyme: aldehyde reductase, encoded by yahK (b0325); Km 1-butanal 2100 µM, furfural 135 µM, NADPH 11 µM, NADP+ 12 µM; evidence: experimental, PMID 23093176, 25108218, 24269531. Note: Kinetic parameters for a range of substrates were measured in [PMID 23093176].
   enzyme: aldehyde reductase, encoded by ahr (b4269); cofactors: Zn2+; Km NADPH 40 µM, benzaldehyde 240 µM, 1-hexanal 340 µM, furfural 220 µM, 1-butanal 2100 µM, NADPH 60 µM, NADP+ 76 µM; kcat NADPH 224.1 /s, NADPH 288 /s, benzaldehyde 313 /s, 1-hexanal 418.9 /s, 1-butanal 464.4 /s; evidence: experimental, PMID 23093176, 23248280, 24992211, 24269531. Note: Kinetic parameters for a range of substrates were measured in [PMID 23093176]. The substrate specificity of the enzyme from E. coli BL21(DE3), which differs in a single amino acid from the K-12 enzyme, was characterized in [PMID 23248280]; the enzyme primarily utilizes C4, C6 and C8 aldehydes. The initial rate of alcohol oxidation is two orders of magnitude lower than the initial rate of aldehyde reduction.
- 2-dehydro-3-deoxy-D-gluconate + NAD+ <=> 3-deoxy-D-glycero-2,5-hexodiulosonate + NADH + H+ (EC 1.1.1.127; 1.1.1.127-RXN)
   enzyme: 2-keto-3-deoxy-D-gluconate dehydrogenase, encoded by kduD (b2842); evidence: author statement, PMID 1766386
- (S)-3-hydroxy-(9Z)-hexadecenoyl-CoA + NAD+ => 3-oxo-(9Z)-hexadecenoyl-CoA + NADH + H+ (EC 1.1.1.35; RXN-17790)
   enzyme: 3-hydroxyacyl-CoA dehydrogenase, encoded by fadB (b3846); inhibited by iodoacetamide, tris-hydrochloride
   enzyme: 3-hydroxyacyl-CoA dehydrogenase, encoded by fadJ (b2341); evidence: computational, experimental, PMID 12535077
- L-threonine + NAD+ => aminoacetone + CO2 + NADH (EC 1.1.1.103; RXN-14249)
   enzyme: L-threonine dehydrogenase, encoded by yiaY (b3589); Km 1-butanol 8.02 µM, ethanol 222.5 µM, L-threonine 11.29 µM; evidence: experimental, PMID 24651643
   enzyme: threonine dehydrogenase, encoded by tdh (b3616); cofactors: Fe2+, Zn2+; activated by Mn2+, Cd2+; inhibited by Ag2+, 5,5'-dithio-bis-2-nitrobenzoate, 2-mercaptoethanol, cyclohexane-1,2-dione, phenylglyoxal, 2,3-pentane-dione, Cu2+, Be2+, Hg2+, p-mercuribenzoate, diacetyl, Ni2+; Km L-threonine 6500 µM, NAD+ 270 µM; kcat L-threonine 88 /s; evidence: experimental, PMID 6780553, 22411989. Note: The enzyme was specific for NAD+ although it could also utilize several analogs of NAD+. NADP+ was inactive as a cofactor [PMID 6780553].
- H+ + NADPH + glyoxylate => glycolate + NADP+ (EC 1.1.1.79; GLYOXYLATE-REDUCTASE-NADP+-RXN)
   enzyme: glyoxylate reductase, encoded by ghrB (b3553); Km 2,4-dioxo-4-phenylbutanoate 7500 µM, 2-oxo-4-phenylbutanoate 7200 µM, 2-oxo-3-phenylpropanoate 7900 µM, glyoxylate 6600 µM; kcat glyoxylate 203 /s; evidence: experimental, PMID 11237876, 15801772
   enzyme: glyoxylate reductase, encoded by ghrA (b1033); Km glyoxylate 600 µM; evidence: experimental, PMID 11237876. Note: Activity with NADH as the electron donor is 10% of that with NADPH [PMID 11237876].
- (2R,3S)-3-isopropylmalate + NAD+ => 4-methyl-2-oxopentanoate + CO2 + NADH (EC 1.1.1.85; RXN-13158)
   enzyme: 3-isopropylmalate dehydrogenase, encoded by leuB (b0073); cofactors: Mg2+, Mn2+; Km (R)-malate 301 µM, (2R,3S)-3-isopropylmalate 11 µM, NAD+ 321 µM, (2R,3S)-3-isopropylmalate 105 µM; kcat (R)-malate 0.41 /s, (2R,3S)-3-isopropylmalate 12 /s; evidence: experimental, PMID 9003442, 32412093. Note: The kMs listed below were determined at 40° C, as was the kcat value of 69/s [PMID 9003442].
   enzyme: 3-isopropylmalate dehydrogenase (decarboxylating), encoded by dmlA (b1800); Km NAD+ 70 µM, (2R,3S)-3-isopropylmalate 24 µM; kcat (2R,3S)-3-isopropylmalate 0.102 /s; evidence: experimental, PMID 25160617
- histidinol + 2 NAD+ + H2O => L-histidine + 2 NADH + 3 H+ (EC 1.1.1.23; RXN-8001)
   enzyme: histidinol dehydrogenase, encoded by hisD (b2020); cofactors: Mn2+; Km histidinol 14 µM, NAD+ 570 µM; evidence: experimental, PMID 7042909
- H+ + NADPH + GDP-4-dehydro-6-deoxy-α-D-mannose => GDP-β-L-fucose + NADP+ (EC 1.1.1.271; 1.1.1.271-RXN)
   enzyme: GDP-L-fucose synthase, encoded by fcl (b2052); inhibited by GDP-β-L-fucose (competitive), GDP (competitive), NADP+ (competitive); Km NADPH 9 µM, GDP-4-dehydro-6-deoxy-α-D-mannose 29 µM; evidence: experimental, PMID 10480878, 19053199. Note: Studies have shown that the equilibrium of this reaction strongly favors production of GDP-L-fucose and NADP+ [PMID 19053199].
- (S)-3-hydroxy-(7Z)-tetradecenoyl-CoA + NAD+ => 3-oxo-(7Z)-tetradecenoyl-CoA + NADH + H+ (EC 1.1.1.35; RXN-17794)
   enzyme: 3-hydroxyacyl-CoA dehydrogenase, encoded by fadJ (b2341); evidence: computational, experimental, PMID 12535077
   enzyme: 3-hydroxyacyl-CoA dehydrogenase, encoded by fadB (b3846); inhibited by iodoacetamide, tris-hydrochloride
